Organism: Homo sapiens
Specific function: Phosphatidylinositol 3,4,5-trisphosphate-dependent GTPase-activating protein that modulates actin cytoskeleton remodeling by regulating ARF and RHO family members. Is activated by phosphatidylinositol 3,4,5-trisphosphate (PtdIns(3,4,5)P3) binding. Can be activated by phosphatidylinositol 3,4-bisphosphate (PtdIns(3,4,5)P2) binding, albeit with lower efficiency (By similarity).
Domains: PH (PF00169), RA (PF00788), SAM_1 (PF00536), RhoGAP (PF00620), ArfGap (PF01412)

Associated metabolites
Phosphatidylinositol 3,4,5-trisphosphate

Pathways
Endocytosis (map04144)

Gene Ontology
Biological process: regulation of small GTPase mediated signal transduction; positive regulation of GTPase activity; signal transduction
Cellular component: cytosol
Molecular function: metal ion binding; GTPase activator activity; phosphatidylinositol-3,4,5-trisphosphate binding

References
PMID 15815621, PMID 9628581, PMID 11804590

Protein: Arf-GAP with Rho-GAP domain, ANK repeat and PH domain-containing protein 2 (gene ARAP2, UniProt Q8WZ64, HMDBP14132); also called Centaurin-delta-1, Protein PARX, Cnt-d1